# (S)-limonene,NADPH:oxygen oxidoreductase
KEGG reaction R09389

Equation:
(S)-Limonene + NADPH + Oxygen + H+ <=> (4S)-Limonene-1,2-epoxide + NADP+ + H2O

Compounds:
  H2O (C00001, H2O)
  NADPH (C00005, C21H30N7O17P3)
  NADP+ (C00006, C21H29N7O17P3)
  Oxygen (C00007, O2)
  H+ (C00080, H)
  (S)-Limonene (C00521, C10H16)
  (4S)-Limonene-1,2-epoxide (C19081, C10H16O)

Substrate-product pairs:
  NADPH / NADP+ (RC00001)
  (S)-Limonene / (4S)-Limonene-1,2-epoxide (RC01506)

Pathways:
  Limonene degradation (map00903)
  Microbial metabolism in diverse environments (map01120)

Enzymes:
  limonene 1,2-monooxygenase (EC 1.14.13.107)

Orthologs:
  limonene 1,2-monooxygenase (limB, K14733)

Comment:
  NADH (see R09385)

Cross-references:
  RHEA: 26088
